Pathway figure: Specific mechanisms by which exercise dynamically modulates miRs to antagonize HF and MI
Paper: Reprogramming heart failure: physiological orchestration and mechanistic decoding of exercise benefits. Longfei  Xu, et al. BMC Cardiovasc Disord. 2026;26(NA). PMC12821964, F4
Automatic matches of the figure's words to Homo sapiens gene names (unchecked): MALAT1, MIR497, FOS, TGFB1, HIPK2, SMAD2, SMAD3, BAX, SIRT1, CCND1, PTEN, MTOR, RYR2, DCHS2, TIMP3, HMBOX1, HIPK1, EGFR, SP1

Caption: Specific mechanisms by which exercise dynamically modulates miRs to antagonize HF and MI. Exercise modulates the pathological progression of HF by coordinating myocardial hypertrophy, suppressing abnormal apoptosis, and improving calcium handling pathways through the regulation of exosomal miRs such as the anti-fibrotic miR-29a and miR-101a
